Enzyme: CDK2
Species: Danio rerio
Database: iPTMnet
Note: the organism is that of the substrates

Substrates (phosphorylation sites) (1):
- uhrf1 (ubiquitin-like with PHD and ring finger domains 1): S649 (UniProt); PMID 22072796
